erythrocyte development enabled by egln1a Drer
Organism: Danio rerio
Type: Gene Ontology causal activity model

Activities:
1. activity of egln1a [mutant phenotype: PMID 38492922]
   is causally upstream of or within nucleate erythrocyte development [mutant phenotype: PMID 38492922]

2. activity of egln1b [mutant phenotype: PMID 38492922]
   is causally upstream of or within nucleate erythrocyte development [mutant phenotype: PMID 38492922]

Gene products: egln1a, egln1b